Procainamide
Homo sapiens, Comparative Toxicogenomics Database, MeSH D011342

Procainamide results in increased expression of protein:
- CDKN2A, RASSF1 (PMID 17938735)

Procainamide results in increased expression of mRNA:
- HSD11B2 (PMID 15489962)
- WIPI1 (PMID 15342952)

Interactions in context:
- Procainamide binds to and results in decreased activity of KCNH2 protein (PMID 15272206)
- [MPO protein co-treated with Hydrogen Peroxide co-treated with 5,5-dimethyl-1-pyrroline-1-oxide] results in increased metabolism of Procainamide (PMID 20199096)
- [[MPO protein co-treated with Hydrogen Peroxide co-treated with 5,5-dimethyl-1-pyrroline-1-oxide] results in increased metabolism of Procainamide] which results in increased expression of MPO protein modified form (PMID 20199096)
- NAT1 protein results in increased acetylation of Procainamide (PMID 16003948)
- NAT2 protein affects the acetylation of Procainamide (PMID 15930747)
- Procainamide inhibits the reaction [SLC22A16 protein results in increased uptake of Tetraethylammonium] (PMID 15963465)
- Procainamide inhibits the reaction [SLC22A3 protein results in increased uptake of 1-Methyl-4-phenylpyridinium analog] (PMID 10966924)
- Procainamide analog inhibits the reaction [SLC47A1 protein results in increased uptake of 1-Methyl-4-phenylpyridinium] (PMID 22419765)
- Procainamide inhibits the reaction [SLC47A1 protein results in increased uptake of 1-Methyl-4-phenylpyridinium] (PMID 22419765)
- Procainamide analog inhibits the reaction [SLC47A2 protein results in increased uptake of 1-Methyl-4-phenylpyridinium] (PMID 22419765)
- Procainamide inhibits the reaction [SLC47A2 protein results in increased uptake of 1-Methyl-4-phenylpyridinium] (PMID 22419765)

Effects on cell and tissue processes:
- Procainamide results in decreased DNA methylation, in Jurkat Cells (PMID 3258330)
